Regulon: ArsR regulon
Species: Oceanobacillus iheyensis HTE831
Database: RegPrecise 3
Biological process: Arsenic resistance
Effector: Arsenite; Cadmium, ion (Cd2+); Silver ion, (Ag+)
Regulator family: ArsR
Regulator locus tag: OB0325
Regulog: ArsR - Bacillales
Regulator type: Transcription factor
Regulation mode: repressor
Size: 2 genes in 2 operons
Method: comparative genomics reconstruction; positions are relative to the first gene's start codon

Regulated operons:
Operon yqcK
  Site: ATCAATTTTTTTTGAT at -40 (score 5.5)
  yqcK (OB0326): Putative lactoylglutathione lyase
Operon arsR
  Sites: ATCAAAAAAAGTTGAT at -91 (score 5.8); ATCAAGAAAAATTGAT at -33 (score 5.8)
  arsR (OB0325): Transcriptional repressor of arsenical resistance, ArsR family
